Biosynthesis of pellasoren, pellasoren B in Sorangium cellulosum

Organism: Sorangium cellulosum (NCBI taxon 56)
Biosynthetic class: NRPS, Type I (release by macrolactonization); PKS, Type I
Locus: HE616533.1. Evidence linking the locus to the compound: Knock-out studies
Annotation: completeness complete, quality questionable.

Compounds
pellasoren: C26H41NO4, 431.3036 Da; SMILES CC/C=C(/C(=O)N[C@@H](C)/C=C(\C)/C=C(\C)/C=C/C[C@H](C)[C@@H]1[C@H](C[C@H](C(=O)O1)C)C)\OC; bioactivity: cytotoxic; database ids pubchem:60145150
pellasoren B: C26H41NO4, 431.3036 Da; SMILES CC/C=C(OC)/C(N[C@H](/C=C(/C=C(\C=C\C[C@H]([C@H]1[C@H](C)C[C@H](C)C(O1)=O)C)C)C)C)=O

DH of module 7 is inactive as inferred from the structure of pellasoren. Active site alignment showed two aa being different to the other active DHs within the cluster. I don't know how to mark this DH as inactive.

Genes, in cluster order
pelT (CCE88383.1; 752 aa, + strand): ABC transporter protein
pelG (CCE88382.1; 794 aa, + strand): polyketide synthase. role: precursor biosynthesis; domain order PKS_AT - PCP
pelH (CCE88386.1; 283 aa, + strand): hydroxyacyl-CoA dehydrogenase. role: precursor biosynthesis
pelI (CCE88387.1; 93 aa, + strand): Ppant binding-site containing protein. role: precursor biosynthesis; domain order PP-binding
pelJ (CCE88384.1; 384 aa, + strand): acyl-CoA dehydrogenase. role: precursor biosynthesis; domains Acyl-CoA_dh_N, Acyl-CoA_dh_M, Acyl-CoA_dh_1
pelK (CCE88385.1; 376 aa, + strand): HAD superfamily phosphatase. role: precursor biosynthesis; domain order FkbH
pelA (CCE88377.1; 3997 aa, + strand): non-ribosomal peptide synthetase/polyketide synthase. role: scaffold biosynthesis; domain order ACP - PKS_KS(Hybrid-KS) - PKS_AT - PKS_AT - PKS_DH - PKS_KR - PKS_PP - Condensation_LCL - AMP-binding - PKS_KR - ACP
pelB (CCE88381.1; 1857 aa, + strand): polyketide synthase. role: scaffold biosynthesis; domain order PKS_KS(Hybrid-KS) - PKS_AT - PKS_DH - PKS_KR - PKS_PP
pelC (CCE88380.1; 1870 aa, + strand): polyketide synthase. role: scaffold biosynthesis; domain order PKS_KS(Hybrid-KS) - PKS_AT - PKS_DH - PKS_KR - PKS_PP
pelD (CCE88376.1; 4016 aa, + strand): polyketide synthase. role: scaffold biosynthesis; domain order PKS_KS(Hybrid-KS) - PKS_AT - PKS_DH2 - PKS_KR - ACP - PKS_KS(Modular-KS) - PKS_AT - PKS_DH - PKS_ER - PKS_KR - ACP
pelE (CCE88379.1; 1882 aa, + strand): polyketide synthase. role: scaffold biosynthesis (shown by knock-out); domain order PKS_KS(Hybrid-KS) - PKS_AT - PKS_DH - PKS_KR - PKS_PP
pelF (CCE88378.1; 2453 aa, + strand): polyketide synthase. role: scaffold biosynthesis; domain order PKS_KS(Hybrid-KS) - PKS_AT - PKS_DH - PKS_ER - PKS_KR - ACP - Thioesterase

Assembly line
Module 2 on pelA (NRPS type1): condensation (LCL) - adenylation selecting alanine [Structure-based inference]
Module 1 on pelA (PKS modular): ketosynthase - acyltransferase - ketoreductase (stereochemistry A) - dehydratase - enoylreductase - ACP
Module 2 on pelA (PKS trans at starter): ketoreductase. skipped
Module 3 on pelB (PKS modular): ketosynthase - acyltransferase - ketoreductase (stereochemistry A) - dehydratase - ACP
Module 4 on pelC (PKS modular): ketosynthase - acyltransferase - ketoreductase (stereochemistry A) - dehydratase - ACP
Module 5 on pelD (PKS modular): ketosynthase - acyltransferase - ketoreductase (stereochemistry A) - dehydratase - ACP
Module 6 on pelD (PKS modular): ketosynthase - acyltransferase - ketoreductase (stereochemistry A) - dehydratase - enoylreductase - ACP
Module 7 on pelE (PKS modular): ketosynthase - acyltransferase - ketoreductase (stereochemistry A) - dehydratase - ACP
Module 8 on pelF (PKS modular): ketosynthase - acyltransferase - ketoreductase (stereochemistry A) - dehydratase - enoylreductase - ACP

References: PMID 22488911